SRPK2: pathway-derived functional interactions
Reactome functional interaction network. Organism: Homo sapiens.

- SRPK2 is acted on by [expression control] FOXA1, FOXA2, HNF4A, HNF4G, SP1, ZBTB7A.